PtmU3, Nonheme diiron monooxygenase (MITE MITE0000388; uniprot D8L2U2, genpept ACO31272.1)

Substrates must be CoA-linked to be accepted by the enzyme.

Reaction 1: oxidation. C-5 β-hydroxylation in platensimycin biosynthesis
  C[C@@]12CCC[C@@](C)(C=O)C1C[C@@H](O)[C@]13CC4C[C@H](O[C@@]4(C)C1)C23 => C[C@@]12CCC[C@@](C)(C=O)[C@@]1(O)C[C@@H](O)[C@]13CC4C[C@H](O[C@@]4(C)C1)C32
  reaction SMARTS: [#6:1]\[#6@:2]12-[#6:23]3-[#6@@:14]4(\[#6:22]-[#6@@:20]5(\[#6:21])-[#6:16](-[#6:17]\[#6@@:18]-3-[#8:19]-5)-[#6:15]-4)-[#6@:12](\[#8:13])-[#6:11]-[#6:10]-1-[#6@@:6](-[#6:8]=[#8:9])(/[#6:7])-[#6:5]-[#6:4]-[#6:3]-2>>[#6:1]\[#6@:2]12-[#6:23]3-[#6@@:14]4(\[#6:22]-[#6@@:20]5(\[#6:21])-[#6:16](-[#6:17]\[#6@@:18]-3-[#8:19]-5)-[#6:15]-4)-[#6@:12](\[#8:13])-[#6:11]-[#6@:10]-1(/[#8])-[#6@@:6](-[#6:8]=[#8:9])(/[#6:7])-[#6:5]-[#6:4]-[#6:3]-2
  evidence: In vitro assay, Knock-out studies; doi:10.1021/jacs.9b06183
Reaction 2: oxidation. C-5 β-hydroxylation in platencin biosynthesis
  C=C1C[C@]23CC[C@H]1C[C@H]2[C@]1(C)CCC[C@@](C)(C=O)[C@H]1C[C@H]3O => C=C1C[C@]23CC[C@H]1C[C@H]2[C@]1(C)CCC[C@@](C)(C=O)[C@]1(O)C[C@H]3O
  reaction SMARTS: [#6:1]1-[#6:2]-[#6@@:3](-[#6:21])(\[#6:19]=[#8:22])-[#6@:4]2\[#6:7]-[#6@@:10](\[#8:20])-[#6@:9]34\[#6:17]-[#6:16]\[#6@:14](-[#6:12](=[#6:15])-[#6:11]-3)-[#6:13]\[#6@:8]-4-[#6@:5]-2(\[#6:18])-[#6:6]-1>>[#6:1]1-[#6:2]-[#6@@:3](-[#6:21])(\[#6:19]=[#8:22])-[#6@:4]2(-[#8])\[#6:7]-[#6@@:10](\[#8:20])-[#6@:9]34\[#6:17]-[#6:16]\[#6@:14](-[#6:12](=[#6:15])-[#6:11]-3)-[#6:13]\[#6@:8]-4-[#6@:5]-2(\[#6:18])-[#6:6]-1
  evidence: In vitro assay, Knock-out studies; doi:10.1021/jacs.9b06183

References: doi:10.1021/jacs.9b06183